Regulon: yafQ regulon
Organism: Escherichia coli K-12 MG1655
Source: CoryneRegNet 7
Regulator gene: b0225, ribosome-dependent mRNA interferase toxin YafQ

Repressed targets (3):
Operon starting at b0226
  - yafQ (b0225), ribosome-dependent mRNA interferase toxin YafQ: experimental (RegulonDB)
  - dinJ (b0226), antitoxin/DNA-binding transcriptional repressor DinJ: site CTGTATATTTATTCAG, experimental (RegulonDB)
- cspE (b0623), transcription antiterminator and regulator of RNA stability CspE: site CTGGATGCGCTTTCAG, experimental (RegulonDB)
